Cd4 (MGI:MGI:88335)
GO-CAM causal activity model. Organism: Mus musculus.

Annotated activities:
- Cd4 acts causally upstream of or within defense response to Gram-negative bacterium [mutant phenotype: PMID 14688352]
- Cd4 acts causally upstream of or within positive regulation of calcium-mediated signaling [direct assay: PMID 9208839]
- Cd4 acts causally upstream of or within positive regulation of peptidyl-tyrosine phosphorylation [direct assay: PMID 9208839]
- Cd4 acts causally upstream of or within cytokine production [genetic interaction: PMID 7930593]
- Cd4 acts causally upstream of or within positive regulation of T cell activation [direct assay: PMID 12421911]
- Cd4 acts causally upstream of or within cell surface receptor signaling pathway (occurs in T cell) [direct assay: PMID 9208839]
- Cd4 acts causally upstream of or within maintenance of protein location in cell [sequence orthology: PMID 15128768]
Other statements:
- Cd4 (located in cell surface) [direct assay: PMID 8612131]
- Cd4 (located in endoplasmic reticulum lumen) [direct assay: PMID 16223484]
- Cd4 (located in endoplasmic reticulum membrane) [direct assay: PMID 16223484]
- Cd4 (located in external side of plasma membrane (part of CD4-positive, alpha-beta T cell)) [direct assay: PMID 16973387]
- Cd4 (located in external side of plasma membrane (part of CD4-positive, alpha-beta T cell; part of thymus)) [direct assay: PMID 15322158]
- Cd4 (located in external side of plasma membrane (part of CD8-positive, alpha-beta T cell)) [direct assay: PMID 16973387]
- Cd4 (located in external side of plasma membrane (part of CD8-positive, alpha-beta T cell; part of thymus)) [direct assay: PMID 15322158]
- Cd4 (located in external side of plasma membrane (part of T cell)) [direct assay: PMID 19723499]
- Cd4 (located in external side of plasma membrane (part of T cell; part of thymus)) [direct assay: PMID 7477353]
- Cd4 (located in external side of plasma membrane (part of T cell; part of thymus)) [direct assay: PMID 7630421]
- Cd4 (located in external side of plasma membrane (part of blood; part of blood cell)) [direct assay: PMID 10943842]
- Cd4 (located in external side of plasma membrane (part of gamma-delta T cell)) [direct assay: PMID 18641307]
- Cd4 (located in external side of plasma membrane (part of leukocyte)) [direct assay: PMID 20709950]
- Cd4 (located in external side of plasma membrane (part of neutrophil)) [direct assay: PMID 19349303]
- Cd4 (located in external side of plasma membrane (part of spleen; part of T cell)) [direct assay: PMID 7477353]
- Cd4 (located in external side of plasma membrane (part of spleen; part of T cell)) [direct assay: PMID 7630421]
- Cd4 (located in external side of plasma membrane (part of thymocyte)) [direct assay: PMID 18836449]
- Cd4 (located in external side of plasma membrane (part of thymus; part of T cell)) [direct assay: PMID 7477352]
- Cd4 (located in external side of plasma membrane) [direct assay: PMID 10704459]
- Cd4 (located in membrane raft (part of T cell)) [direct assay: PMID 15128768]
- Cd4 (located in plasma membrane) [direct assay: PMID 14517216]
- external side of plasma membrane (part of spleen) [direct assay: PMID 8788039]
- external side of plasma membrane (part of thymus) [direct assay: PMID 8788039]